Pbx1 (MGI:MGI:97495)
Organism: Mus musculus
Type: Gene Ontology causal activity model

Annotated activities:
- Pbx1 has DNA binding [direct assay: PMID 9315626]
- Pbx1 has DNA-binding transcription activator activity, RNA polymerase II-specific; input Cdkn2b; occurs in mesenchymal stem cell; occurs in spleen primordium [direct assay: PMID 22560297]
- Pbx1 has RNA polymerase II cis-regulatory region sequence-specific DNA binding; input Tlx1 [direct assay: PMID 15944191]
- Pbx1 has RNA polymerase II cis-regulatory region sequence-specific DNA binding; input Fshb [direct assay: PMID 14764653]
- Pbx1 acts causally upstream of or within proximal/distal pattern formation (occurs in shoulder) [mutant phenotype: PMID 11566859]
- Pbx1 acts causally upstream of or within proximal/distal pattern formation (occurs in upper arm) [mutant phenotype: PMID 11566859]
- Pbx1 acts causally upstream of or within positive regulation of cell population proliferation [mutant phenotype: PMID 15944191, PMID 22560297]
- Pbx1 acts causally upstream of or within animal organ morphogenesis [mutant phenotype: PMID 11912494]
- Pbx1 acts causally upstream of or within negative regulation of neuron differentiation [genetic interaction: PMID 18164701]
- Pbx1 acts causally upstream of or within embryonic skeletal system development (results in development of sternum) [mutant phenotype: PMID 11566859]
- Pbx1 acts causally upstream of or within proximal/distal pattern formation (occurs in hip) [mutant phenotype: PMID 11566859]
- Pbx1 acts causally upstream of or within regulation of cell population proliferation (occurs in rib) [mutant phenotype: PMID 11566859]
- Pbx1 acts causally upstream of or within proximal/distal pattern formation (occurs in forelimb) [genetic interaction: PMID 16672333]
- Pbx1 acts causally upstream of or within spleen development (results in development of spleen) [genetic interaction: PMID 15944191]
- Pbx1 acts causally upstream of or within urogenital system development (results in development of Mullerian tubercle) [mutant phenotype: PMID 14595835]
- Pbx1 acts causally upstream of or within spleen development (results in development of visceral organ system) [mutant phenotype: PMID 15944191]
- Pbx1 acts causally upstream of or within embryonic hemopoiesis [mutant phenotype: PMID 11468159]
- Pbx1 acts causally upstream of or within branching involved in ureteric bud morphogenesis [direct assay: PMID 12591246]
- Pbx1 acts causally upstream of or within embryonic skeletal system development (results in development of exoccipital bone) [mutant phenotype: PMID 11566859]
- Pbx1 acts causally upstream of or within positive regulation of G2/M transition of mitotic cell cycle [mutant phenotype: PMID 22560297]
- Pbx1 acts causally upstream of or within embryonic skeletal system development (results in development of C1 vertebra) [mutant phenotype: PMID 11566859]
- Pbx1 acts causally upstream of or within positive regulation of transcription by RNA polymerase II [direct assay: PMID 18787068]
- Pbx1 acts causally upstream of or within embryonic limb morphogenesis [genetic interaction: PMID 16672333]
- Pbx1 acts causally upstream of or within anterior/posterior pattern specification (occurs in 2nd branchial arch) [mutant phenotype: PMID 11566859]
- Pbx1 acts causally upstream of or within adrenal gland development (results in development of adrenal gland) [mutant phenotype: PMID 14595835]
- Pbx1 acts causally upstream of or within thymus development [mutant phenotype: PMID 15581866]
- Pbx1 acts causally upstream of or within embryonic skeletal system development (results in development of supraoccipital cartilage condensation) [mutant phenotype: PMID 11566859]
- Pbx1 acts causally upstream of or within regulation of ossification [mutant phenotype: PMID 11566859]
- Pbx1 acts causally upstream of or within embryonic organ development [mutant phenotype: PMID 15581866]
- Pbx1 acts causally upstream of or within embryonic skeletal system development (results in development of thoracic vertebra) [mutant phenotype: PMID 11566859]
- Pbx1 acts causally upstream of or within embryonic skeletal system development (results in development of rib) [mutant phenotype: PMID 11566859]
- Pbx1 acts causally upstream of or within proximal/distal pattern formation (occurs in upper leg) [mutant phenotype: PMID 11566859]
- Pbx1 acts causally upstream of or within proximal/distal pattern formation (occurs in hindlimb) [genetic interaction: PMID 16672333]
- Pbx1 acts causally upstream of or within spleen development (results in development of spleen primordium) [genetic interaction: PMID 22560297]
- Pbx1 has protein binding; input Tlx1 [physical interaction: PMID 15944191]
- Pbx1 has protein binding; input Smad2 [physical interaction: PMID 14764653]
- Pbx1 has protein binding; input Pknox1 [physical interaction: PMID 14764653]
- Pbx1 has protein binding; input Meis1 [physical interaction: PMID 9315626]
- Pbx1 has protein binding; input Smad4 [physical interaction: PMID 14764653]
- Pbx1 has protein binding; input Smad3 [physical interaction: PMID 14764653]
- Pbx1 has sequence-specific DNA binding [genetic interaction: PMID 18787068]
- Pbx1 has sequence-specific DNA binding; input Pax6 [genetic interaction: PMID 17049510]
- Pbx1 has sequence-specific DNA binding; input Six2 [direct assay: PMID 15634706]
Other statements:
- Pbx1 (located in cytoplasm) [direct assay: PMID 12724421]
- Pbx1 (located in nucleus (part of chondrocyte; part of skeleton)) [direct assay: PMID 11566859]
- Pbx1 (located in nucleus (part of future leg mesenchyme; part of mesenchymal stem cell)) [direct assay: PMID 11566859]
- Pbx1 (located in nucleus (part of mesenchymal stem cell; part of 2nd branchial arch mesenchyme derived from neural crest)) [direct assay: PMID 11566859]
- Pbx1 (located in nucleus (part of mesenchymal stem cell; part of future arm mesenchyme)) [direct assay: PMID 11566859]
- Pbx1 (located in nucleus (part of mesenchyme)) [direct assay: PMID 11566859]
- Pbx1 (located in nucleus (part of surface ectodermal cell)) [direct assay: PMID 15581866]
- Pbx1 (located in nucleus (part of telencephalon)) [direct assay: PMID 10842069]
- Pbx1 (located in nucleus) [direct assay: PMID 11912494]
- Pbx1 (part of transcription regulator complex) [direct assay: PMID 10381567]